EC 3.4.11.3: cystinyl aminopeptidase (BRENDA) (part 3 of 5)
Reaction: Release of an N-terminal amino acid, Cys-/-Xaa-, in which the half-cystine residue is involved in a disulfide loop, notably in oxytocin or vasopressin. Hydrolysis rates on a range of aminoacyl arylamides exceed that for the cystinyl derivative, however
Source tissue in Homo sapiens: serum (of pregnant women) [Hanson 1971, Hiwada 1978, Yman 1980, Appel 1974]; semen [Roy 1989]; serum (retroplacental) [Sakura 1981, Sjoeholm 1967a, Sjoeholm 1967b]; placenta [Cornell 1980, Lampelo 1979, Appel 1974, Itoh 1997, Matsumoto 2000, Tsujimoto 2005, Nomura 2004, Wiser 2008]; plasma [Hiwada 1978, Ferrier 1974, Irons 1994]; uterine endometrium [Ganguly 1977]; uterine lavage [Ganguly 1977]; erythrocyte [Appel 1974]; kidney [Appel 1974, Tsujimoto 2005]; liver [Appel 1974]; mammary gland [Appel 1974]; ovary [Appel 1974]; pancreas [Appel 1974]; urine [Appel 1974]; uterus [Appel 1974]; skeletal muscle [Yamamoto 1988]; serum (serum level of the enzyme increases with gestation) [Matsumoto 2000]; blood serum (during normal pregnancy, enzyme activity in maternal serum gradually increases to the maximum at near term) [Mitsui 2004]; placenta (the enzyme is predominantly expressed in differentiated trophoblasts) [Mitsui 2004]; trophoblast [Mitsui 2004, Rodrigo 2018]; blood serum (type III integral membrane protein, converted to a soluble form existing in maternal serum by metalloproteases) [Nomura 2005]; placenta (predominantly expressed in differentiated trophoblasts, syncytiotrophoblasts) [Nomura 2005]; brain (modest expression) [Tsujimoto 2005]; bronchoalveolar system [Tsujimoto 2005]; epithelial cell (of hepato-biliary) [Tsujimoto 2005]; gastrointestinal mucosa [Tsujimoto 2005]; heart [Tsujimoto 2005]; island of pancreas [Tsujimoto 2005]; liver (little expression) [Tsujimoto 2005]; lung (little expression) [Tsujimoto 2005]; neuron [Tsujimoto 2005]; renal tubule [Tsujimoto 2005]; skeletal muscle (modest expression) [Tsujimoto 2005]; small intestine [Tsujimoto 2005]; sweat gland [Tsujimoto 2005]; testis (modest expression) [Tsujimoto 2005]; vascular endothelial cell [Tsujimoto 2005]; endometrial carcinoma cell (the enzyme is suggested to be involved in reducing chemosensitivity and may be a therapeutic target in endometrial carcinoma) [Shibata 2004a]; clear cell adenocarcinoma cell (P-LAP is detected in all clear-cell adenocarcinomas) [Shibata 2005]; cystadenoma cell (P-LAP is detected in 2 of 11 benign cystadenomas) [Shibata 2005]; endometrioid adenocarcinoma cell (P-LAP is detected in 15 of 17 endometrioid adenocarcinomas) [Shibata 2005]; mucinous adenocarcinoma cell (P-LAP is detected in 13 of 14 mucinous adenocarcinomas) [Shibata 2005]; ovarian borderline malignant tumor cell (P-LAP is detected in 7 of 14 borderline tumors) [Shibata 2005]
Source tissue in Homo sapiens: serous adenocarcinoma cell (tendency towards increased P-LAP expression with advancing grade is observed in serous adenocarcinomas) [Shibata 2005]; blood serum (retroplacental) [Nomura 2004]; HUVEC cell [Sano 2005]; endometrial carcinoma cell (P-LAP is an independent prognosticator of clinical outcome in patients with endometrial carcinoma. Assessment of the P-LAP status provides clinically useful prognostic information in patients with endometrial carcinoma) [Shibata 2004b]; placenta (expressed in differentiated trophoblasts) [Chai 2004]; placenta (in the placenta the enzyme is thought to play a role in the prevention of premature labour and maintenance of an adequate blood flow to the uterus) [Chai 2004]; trophoblast (differentiated) [Chai 2004]; BeWo cell (trophoblastic cell. Insulin induces enzyme expression in trophoblasts) [Nakata 2004]; HEK-293 cell [Demaegdt 2006]; SK-N-MC cell [Demaegdt 2006]; SK-N-MC cell (neuroblastoma cell) [Fernando 2007]; CCRCC cell (clear cell renal carcinoma cell) [Larrinaga 2007]; ChRCC cell (chromophobe renal carcinoma cell) [Larrinaga 2007]; PRCC cell (papillary renal carcinoma cell) [Larrinaga 2007]; placenta (placental trophoblasts. Vasopressinase is proportional to placental weight) [Rodrigo 2018]; dendritic cell [Mpakali 2015, Mpakali 2017]
Post-translational modification in Homo sapiens: side-chain modification (40% sialic acid) [Van Oudheusden 1984]; side-chain modification [Cornell 1980, Sjoeholm 1967a]; side-chain modification (enzyme molecule contains about 40 sialic acid residues) [Yman 1980]; side-chain modification (44% carbohydrate) [Yman 1980]; side-chain modification (sialic acid not necessary for enzymatic activity, essential to conformation) [Sjoeholm 1967b]; glycoprotein [Matsumoto 2000]; proteolytic modification (the soluble form present in maternal serum is converted from the membrane-bound form in placenta by an enzyme with metalloprotease activity by posttranslational proteolytic cleavage between Phe154 and Ala155) [Chai 2004]
Variants in Homo sapiens: A429G (the ratio of maximal velocity to Km-value is 75% of the value for the wild-type enzyme) [Laustsen 2001]; E431A (strong decrease in aminopeptidase activity towards Leu-4-nitroanilide) [Laustsen 2001]; E431D (strong decrease in aminopeptidase activity towards Leu-4-nitroanilide) [Laustsen 2001]; E465D (strong decrease in aminopeptidase activity towards Leu-4-nitroanilide) [Laustsen 2001]; E465Q (strong decrease in aminopeptidase activity towards Leu-4-nitroanilide) [Laustsen 2001]; E487D (strong decrease in aminopeptidase activity towards Leu-4-nitroanilide) [Laustsen 2001]; E487Q (inactive mutant enzyme) [Laustsen 2001]; G428A (the ratio of maximal velocity to Km-value is 90% of the value for the wild-type enzyme) [Laustsen 2001]; H464Y (strong decrease in aminopeptidase activity towards Leu-4-nitroanilide) [Laustsen 2001]; H468Y (strong decrease in aminopeptidase activity towards Leu-4-nitroanilide) [Laustsen 2001]; M430E (strong decrease in aminopeptidase activity towards Leu-4-nitroanilide) [Laustsen 2001]; M430I (the ratio of maximal velocity to Km-value is 6.2% of the value for the wild-type enzyme) [Laustsen 2001]; M430K (the ratio of maximal velocity to Km-value is 3.3% of the value for the wild-type enzyme) [Laustsen 2001]; A429G (no activity with L-Arg-vasopressin, no activity with L-Leu-enkephalin) [Ye 2007]; G428D (80% of wild-type activity with L-Arg-vasopressin, no activity with L-Leu-enkephalin) [Ye 2007]; G428E (50% of wild-type activity with L-Arg-vasopressin, no activity with L-Leu-enkephalin) [Ye 2007]; G428Q (more than wild-type activity with L-Arg-vasopressin, less than 10% of wild-type activity with L-Leu-enkephalin) [Ye 2007]; N432A (no activity with L-Arg-vasopressin, or L-Leu-enkephalin) [Ye 2007]; endometrial adenocarcinoma A-MEC cells expressing the enzyme exhibit a significant growth-stimulatory effect compared with control. They have a remarkably high level of p85PI3K protein and show a higher degree of AKT phosphorylation by insulin stimulation [Shibata 2007]; A6909T (naturally occuing mutation, polymorphism A609T interacts with the hinge domain III of IRAP, similarly to SNP K528R in ERAP1, which has been repeatedly validated for disease association and effects on activity. The A609T mutation leads to an almost 2fold reduction in activity compared to wild-type) [Mpakali 2015]; I166M (naturally occuing mutation, the I166M polymorphism is located in domain I of the enzyme at the interface with domain II and makes contact with loop 534-538 that is adjacent to the S1 pocket of the enzyme. The mutant enzyme activity is slightly reduced compared to the wild-type) [Mpakali 2015]
Variants in Homo sapiens: mapping and functional characterization of IRAP disease-associated singel-nucleotide polymorphisms, SNPs. Two coding single-nucleotide polymorphisms in IRAP have been associated with predisposition to the autoimmune diseases psoriasis and ankylosing spondylitis, namely rs2303138 coding for the A609T change and rs61752351 coding for the I166M change [Mpakali 2015]
Subunits in Homo sapiens: dimer (2 * 140000, SDS-PAGE) [Sakura 1981]; x * 30000, SDS-PAGE [Cornell 1980]; isoenzyme I, x * 24000, SDS-PAGE [Cornell 1980]; dimer (1 * 56000 + 1 * 40000, SDS-PAGE) [Itoh 1997]; monomer (CAP-I, 1 * 61000, SDS-PAGE) [Itoh 1997]; dimer (2 * 170000, SDS-PAGE) [Matsumoto 2000]
Molecular weight in Homo sapiens: 300000 Da (gel filtration) [Roy 1989]; 140000 Da (2 * 140000, SDS-PAGE) [Sakura 1981]; 280000 Da (gel filtration) [Sakura 1981]; 24000 Da (isoenzyme I, x * 24000, SDS-PAGE) [Cornell 1980]; 30000 Da (x * 30000, SDS-PAGE) [Cornell 1980]; 76400 Da (enzyme II, gel filtration) [Lampelo 1979]; 309000 Da (enzyme I, gel filtration) [Lampelo 1979]; 340000 Da (gel filtration) [Lampelo 1979]; 66000 Da (gel filtration, SDS-PAGE) [Yamamoto 1988]; 40000 Da (1 * 56000 + 1 * 40000, SDS-PAGE) [Itoh 1997]; 56000 Da (1 * 56000 + 1 * 40000, SDS-PAGE) [Itoh 1997]; 61000 Da (CAP-I, 1 * 61000, SDS-PAGE) [Itoh 1997]; 64000 Da (CAP-I, gel filtration) [Itoh 1997]; 97000 Da (CAP-II, gel filtratrion) [Itoh 1997]; 170000 Da (2 * 170000, SDS-PAGE) [Matsumoto 2000]; 280000 Da (sedimentation velocity experiments) [Matsumoto 2000]
pH optimum in Homo sapiens: 6.8 (S-benzyl-L-cysteine-p-nitroanilide, SP I) [Roy 1989]; 7 (S-benzyl-L-cysteine-p-nitroanilide, SP II) [Roy 1989]; 7.2 (L-leucine-p-nitroanilide, SP I) [Roy 1989]; 7.4 (L-leucine-p-nitroanilide, SP II) [Roy 1989]; 6 (form I) [Cornell 1980]; 7.4 (form II) [Cornell 1980]; 6 (form II) [Lampelo 1979]; 6.5 (form II) [Lampelo 1979]; 7-7.7 (depending on substrate) [Appel 1974]; 7.5 [Yamamoto 1988]; 6.8-8 (CAP-II) [Itoh 1997]; 7.4-8 (CAP-I) [Itoh 1997]; 7.4 (assay at) [Mountford 2014]; 7 (assay at) [Mpakali 2015]
pH range in Homo sapiens: 7-8 (pH 7.0: about 15% of activity maximum, pH 8.0: about 10% of activity maximum) [Yamamoto 1988]
Temperature optimum in Homo sapiens: 30 °C (assay at) [Van Oudheusden 1984]; 37 °C (assay at) [Lampelo 1979, Mountford 2014, Mpakali 2015]
Thermal stability in Homo sapiens: 55 °C (15 min, form I: about 20% loss, form II: about 70% loss of activity) [Lampelo 1979]; 60 °C (30 min, 40-50% loss of activity, SP I, SP II, 15 min, 80% loss of activity) [Hiwada 1978]
Stability in Homo sapiens: freeze-thawing, stable [Cornell 1980]; lyophilization, stable [Cornell 1980]
Storage in Homo sapiens: -15°C, 0.01 M potassium phosphate, pH 7.4, protein concentration 0.5 mg/ml, 6 months [Cornell 1980]
Crystal structure in Homo sapiens: several crystal structures of enzyme IRAP in apo and ligand boudn states are available, PDB IDs 4P8Q, 4PJ6, 4Z7I, 5C97, and 5MJ6 [Hanson 2019]; purified recombinant enzyme free or in complex with inhibitory antigenic peptide precursor analogue N2-(2- 8[(1-amino-3-phenylpropyl)(hydroxy)phosphoryl]methyl]-4-methylpentanoyl)-L-lysyl-L-histidyl-L-histidyl-L-alanyl-L-phenylalanyl-L-seryl-L-phenylalanyl-L-lysine, sitting drop vapor diffusion, mixing of 100 nl of 10 mg/ml protein in 150 mM NaCl and 10 mM HEPES, pH 7.4, with 100 nl of crystallization solution containing 10% w/v PEG 4000, 20% v/v glycerol, 53.4 mM bicine, 46.6 mM Trizma base, pH 8.5, and 0.02 M each of sodium L-glutamate, DL-alanine, glycine, DL-lysine, and DL-serine, method optimization, X-ray diffraction structure determination and analysis at 3.31-3.37 A resolution, molecular replacement using the highly homologous ERAP1 open structure (PDB ID 3QNF) as a search model, and modelling [Mpakali 2015]; purified recombinant enzyme in complex with inhibitory peptide [(5R)-6-amino-5-benzyl-2-(2,2-diphenylethyl)-3,6-dioxohexyl][(1R)-1-amino-3-phenylpropyl]phosphinic acid, sitting drop vapor diffusion, mixing of 5 mg/ml protein in 150 mM NaCl, and 10 mM HEPES, pH 7.5, with 100 nl of crystallization solution containing 18.8% w/v PEG 20000, 37.6% v/v PEG monomethyl ether 500, 50.2 mM bicine, 43.8 mM Trizma base, pH 8.5, and 0.282 M of each of sodium fluoride, sodium bromide, and sodium iodide, 21°C, method optimization, X-ray diffraction structure determination and analysis at 2.53 A resolution, molecular replacement using the highly homologous aminopeptidase ERAP1 structure (PDB ID 2YD0) as a search model, and modelling [Mpakali 2017]
Cloning in Homo sapiens: leucine aminopeptidase/oxytocinase, expression in Chinese hamster ovary cells [Matsumoto 2000]; expression in HEK293 cells [Laustsen 2001]; expression in HEK-293T cell [Ye 2007]; expression in A-MEC cell [Shibata 2007]; expression in HEK-293 cell [Demaegdt 2006]; expressed in CHO-K1 cells and HEK-293 cells [Andersson 2008]; expressed in Sf9 cells using the baculovirus system [Papakyriakou 2015]; gene LNPEP, located on chromosome 5q15 [Hanson 2019]; gene LNPEP, recombinant expression of His-tagged wild-type and mutant enzymes in Spodoptera frugiperda Sf9 cells and Trichoplusia ni Hi5 cells via the baculovirus transfection system [Mpakali 2015]
Purification in Homo sapiens: two forms, CAP-I and CAP-II [Itoh 1997]; recombinant His-tagged wild-type and mutant enzymes from Trichoplusia ni Hi5 cells by dialysis and nickel affinity chromatography [Mpakali 2015]
Application in Homo sapiens: medicine (development of stable second generation inhibitors of IRAP based on the AT4 ligands angiotensin IV or LVV-H7 may provide the opportunity for the development of therapeutics for memory loss in patients Altheimer's disease) [Albiston 2004]; medicine (the enzyme is suggested to be involved in reducing chemosensitivity and may be a therapeutic target in endometrial carcinoma) [Shibata 2004a]; medicine (P-LAP is available for evaluation of avarian epithelial malignancy and also as target for molecular therapy) [Shibata 2005]; medicine (P-LAP is an independent prognosticator of clinical outcome in patients with endometrial carcinoma. Assessment of the P-LAP status provides clinically useful prognostic information in patients with endometrial carcinoma) [Shibata 2004b]; medicine (plasma activities of cystinyl-, aspartyl-, and glutamyl-aminopeptidase are decreased by 39.4%, 24.9%, and 33.3%, respectively, in patients with Parkinson's disease) [Banegas 2006]; medicine (enzyme isoform IRAP is involved in increasing malignant potential of endometrial cancer mediated by insulin. Endometrial adenocarcinoma A-MEC cells expressing the enzyme exhibit a significant growth-stimulatory effect compared with control. They have a remarkably high level of p85PI3K protein and show a higher degree of AKT phosphorylation by insulin stimulation) [Shibata 2007]; medicine (marked decrease of membrane-bound cystinyl aminopeptidase activity in clear cell renal carcinoma cell, papillary renal carcinoma cell, and chromophobe renal carcinoma cell compared to surrounding non-tumor tissue. Minor and non-significant changes of enzyme activity in soluble fractions of carcinoma cells) [Larrinaga 2007]; medicine (excessive activity of vasopressinase is probably responsible for gestational diabetes insipidus) [Wiser 2008]
Names used in Homo sapiens: leucine aminopeptidase/oxytocinase [Matsumoto 2000]; P-LAP [Matsumoto 2000, Mitsui 2004, Shibata 2004a, Shibata 2005, Nomura 2004, Sano 2005, Shibata 2004b, Chai 2004]; insulin-regulated aminopeptidase [Laustsen 2001, Albiston 2004, Chai 2004, Andersson 2008, Mpakali 2015, Mpakali 2017]; IRAP [Laustsen 2001, Albiston 2004, Chai 2004, Andersson 2008, Mountford 2014, Papakyriakou 2015, Mpakali 2015, Mpakali 2017]; oxytocinase [Laustsen 2001, Tsujimoto 2005, Nomura 2004, Chai 2004, Hanson 2019]; Placental leucine aminopeptidase [Mitsui 2004, Shibata 2004a, Shibata 2005, Nomura 2004, Sano 2005, Shibata 2004b, Chai 2004]; P-LAP/OTase [Nomura 2005]; placental leucine aminopeptidase/oxytocinase [Nomura 2005, Tsujimoto 2005]; P-LAP/IRAP [Tsujimoto 2005]; insulin-regulated aminopeptidase IRAP [Keller 2004]; CAP [Nomura 2004, Andersson 2008]; cystine aminopeptidase [Nomura 2004, Chai 2004]; Cystinyl aminopeptidase [Nomura 2004]; vasopressinase [Nomura 2004, Wiser 2008, Rodrigo 2018]; AT4 receptor [Chai 2004]; placental leucine aminopeptidase/oxytocinase/insulin-regulated membrane aminopeptidase [Nakata 2004]; LNPEP [Hanson 2019]; M1 aminopeptidase [Hanson 2019]; LCAP [Svensson 2015]

Protein in Rattus norvegicus: studied in [Burbach 1993, Banegas 2005, Pilar Carrera 2006, Tsujimoto 2005, Alponti 2005, Nomura 2004, Fernando 2005, Stragier 2004, Chai 2004, Liao 2006, de la Chica-Rodriguez 2007, De Bundel 2010]; streptozotocin-induced diabetic rats [Zambotti-Villela 2007]; Otsuka Long Evans Tokushima Fatty rats, model of type II Diabetes mellitus [Takeuchi 2006]; Lnpep (P97629) [Tobin 2014, Abrahao 2019, Ruixadz-Sanjuan 2015, Prieto 2015]; Lnpep (P97629) (male) [Alponti 2015]
Natural substrates and products in Rattus norvegicus: the enzyme is involved in the metabolism of angiotensin [Banegas 2005]; activity is greatly increased in rats with mammary tumors. The activity may be involved in the promotion and progression of breast cancer through oxytocin, vasopressin and/or renin-angiotensin system misregulation [Pilar Carrera 2006]; the enzyme plays diverse physiological roles in the rat central nervous system [Fernando 2005]; the enzyme plays a role as a mediator for the effects of angiotensin IV and related peptides on extracellular dopamine levels in striatum [Stragier 2004]; oxytocin + H2O -> ? [Abrahao 2019, Alponti 2015]; Vasopressin + H2O -> ? [Abrahao 2019, Ruixadz-Sanjuan 2015, Alponti 2015]
Substrates and products in Rattus norvegicus: oxytocin + H2O -> acyclic peptide + H2O [Burbach 1993]; vasopressin + H2O -> hydrolyzed vasopressin [Burbach 1993]; L-cystine di-beta-naphthylamide + H2O -> ? [Alponti 2005]; leucyl-beta-naphthylamide + H2O -> leucine + beta-naphthylamine [Ruixadz-Sanjuan 2015]; L-Cys-beta-naphthylamide + H2O -> L-Cys + beta-naphthylamine [Alponti 2015]; L-cystine-di-beta-naphthylamide + 2 H2O -> L-cystine + 2 beta-naphthylamine (in the presence of thiol, the substrate is converted to L-cystine beta-naphthylamide) [Alponti 2015]; L-cystine-di-beta-naphthylamide + 2 H2O -> L-cystine + 2 beta-naphthylamine [Prieto 2015]
Metals and ions in Rattus norvegicus: Zn2+ (metalloenzyme) [Burbach 1993]; Zn2+ (reverses EDTA inhibition) [Burbach 1993]; Zn2+ (IRAP is a zinc-dependent aminopeptidase) [Abrahao 2019]; Zn2+ (required) [Ruixadz-Sanjuan 2015, Alponti 2015]
Activators (+) in Rattus norvegicus: Insulin (insulin activates the enzyme migration from the intracellular vesicles to the cellular membrane) [Abrahao 2019]; Insulin (insulin effectively stimulates CysAP activity trafficking from low (LDM) density microsomes toward plasma membrane in all animal groups under study, while the insulin-stimulated traffic of LeuAP activity in adipocytes does not change as a function of metabolic challenges applied) [Alponti 2015]
Inhibitors (-) in Rattus norvegicus: amastatin [Burbach 1993, Tobin 2014]; angiotensin [Burbach 1993]; EDTA [Burbach 1993]; porcine ACTH(1-39) [Burbach 1993]; Somatostatin [Burbach 1993]; angiotensin IV [Stragier 2004, De Bundel 2010]; divalinal-angiotensin IV [Stragier 2004]; LVV-haemorphin-7 [Stragier 2004]; Leu-Val-Val-haemorphin 7 [De Bundel 2010]; angiotensin IV (AngIV, induces an increase in the intracellular calcium concentration in pinealocytes by 72% at 10 nM, but AngIV does not alter cAMP levels) [Abrahao 2019]
KM in Rattus norvegicus: 0.0017 mM for Vasopressin [Burbach 1993]
Function in Rattus norvegicus: malfunction (inhibition of central enzyme activity by injection of amastatin in anaesthetised suckling mothers increases the frequency of reflex milk ejections) [Tobin 2014]; evolution (IRAP is a type-2 membrane glycoprotein from the M1 family of zinc-dependent aminopeptidases) [Abrahao 2019]; physiological function (the AT4 receptor identified as the IRAP is found in neurons in the cortex, hippocampus and basal ganglia. The presence of aminopeptidases A and N in the pineal gland suggests local production of Ang IV that could act through its specific receptor (IRAP)/AT4 to modulate melatonin synthesis, analysis of the role of enzyme inhibitor Ang IV on melatonin synthesis using isolated pinealocyte cultures, overview. IRAP is an enzyme that is mostly associated with cellular membranes, and its translocation appears to be regulated by insulin, which activates its migration from the intracellular vesicles to the cellular membrane together with the glucose transporter, Glut4. IRAP plays either the role of a true receptor, the (IRAP)/AT4 receptor, inducing intracellular signaling pathways, or the role of an enzyme that metabolizes several peptides, such as oxytocin and arginine vasopressin) [Abrahao 2019]; metabolism (the type of dietary fat does not influence latency period, incidence of animals with tumors, incidence of mortality, or tumor yield per rat. However, changes are observed in tumor volume and the histopathology. The type of dietary fat also differently modifies the enzymes involved in RAS regulation. Both insulin-regulated aminopeptidase (IRAP) and angiotensin IV forming activities are involved in this animal model of breast pathogenesis. The increase in serum IRAP activity can be an indicator of a misregulation of vasopressin (AVP) function) [Ruixadz-Sanjuan 2015]; evolution (IRAP is a member of the M1 family of zinc-dependent metalloproteinases) [Alponti 2015]; malfunction (catalytic preference and insulin-regulated traffic of IRAP in adipocytes are disturbed by obesity and are interrelated with comprehensive roles of endogenous substrates with N-terminal cysteine pair in energy metabolism homeostasis) [Alponti 2015]; physiological function (analysis of enzyme activity in high (HDM) and low (LDM) density microsomal fractions, and plasma membrane fraction (MF) from isolated adipocytes of healthy (C), food deprived (FD) and monosodium glutamate (MSG) obese rats on aminoacyl substrates with N-terminal Cys or Leu, in absence or presence of insulin, overview. The hydrolytic activity trafficking from LDM to MF under influence of insulin in C, MSG and FD acts only on N-terminal Cys. The pathophysiological significance of IRAP in adipocytes seems to be linked to comprehensive energy metabolism related roles of endogenous substrates with N-terminal cysteine pair such as vasopressin and oxytocin. Insulin-dependent traffic of CysAP activity has important pathophysiological implications) [Alponti 2015]
Function in Rattus norvegicus: physiological function (functional roles of soluble (Sol) and membrane-bound (MB) cystinylaminopeptidase (CysAP) activities, overview. Soluble and membrane-bound CysAP activities, acting separately or in concert and mainly in renal medulla, regulate the function of their susceptible endogenous substrates, and may participate meaningfully in the control of blood pressure and fluid balance) [Prieto 2015]
Expression in Rattus norvegicus: up-regulated (expression is higher in lactating rats) [Tobin 2014]

References:
[Hanson 1971] Hanson, H.; Mannsfeldt, H.G. Biochemische Beitraege zur Kenntnis der Serum-Oxytocinase (1971), Nova Acta Leopold., 36, 7-45.
[Roy 1989] Roy, A.C.; Sen, D.K.; Ratnam, S.S. Fractionation and characterization of oxytocinases in human semen (1989), J. Reprod. Fertil., 87, 163-168.
[Van Oudheusden 1984] Van Oudheusden, A.P.M. Oxytocinase (1984), Methods Enzym. Anal. , 3rd Ed. (Bergmeyer, H. U. , ed. ), 5, 15-20.
[Sakura 1981] Sakura, H.; Lin, T.Y.; Doi, M.; Mizutani, S.; Kawashima, Y. Purification and properties of ocytocinase, a metalloenzyme (1981), Biochem. Int., 2, 173-179.
[Cornell 1980] Cornell, J.S. Oxytocinase (L-cystine aminopeptidase) from term human placenta (1980), Biochem. Int., 1, 10-18.
[Lampelo 1979] Lampelo, S.; Vanha-Perttula, T. Fractionation and characterization of cystine aminopeptidase (oxytocinase) and arylamidase of the human placenta (1979), J. Reprod. Fertil., 56, 285-296.
[Hiwada 1978] Hiwada, K.; Saeki-Yamaguchi, C.; Inaoka, Y.; Kokubu, T. Cystine aminopeptidases from pregnancy serum and placenta (1978), Biochem. Med., 20, 296-304.
[Ganguly 1977] Ganguly, S.; Sarkar, D.; Ghosh, J.J. Biochemical studies on oxytocinase activities of human endometrium, uterine fluid and plasma (1977), Indian J. Med. Res., 66, 43-48.
[Sjoeholm 1967a] Sjoeholm, I.; Yman, L. Degradation of oxytocin, lysine-vasopressin, angiotensin II and angiotensin-II-amide by oxytocinase (cystine aminopeptidase) (1967), Acta Pharm. Suec., 4, 65-76.
[Yman 1980] Yman, L. Studies on human serum aminopeptidases (1980), Acta Pharm. Suec., 7, 75-86.
[Sjoeholm 1967b] Sjoeholm, I. Biochemical studies on oxytocin and oxytocinase (1967), Acta Pharm. Suec., 4, 81-96.
[Appel 1974] Appel, W. Aminopeptidasen und Aminosaeurearylamidasen (1974), Methods Enzym. Anal. , 3rd Ed. (Bergmeyer, H. U. , ed. ), 1, 987-1015.
[Ferrier 1974] Ferrier, B.M.; Hendrie, J.M.; Branda, L.A. Plasma oxytocinase: the synthesis and biological properties of the first product of the degradation of oxytocin by this enzyme (1974), Can. J. Biochem., 52, 60-66.
[Yamamoto 1988] Yamamoto, M.; Ishiura, S.; Sugita, H. Chloride-activated cystine aminopeptidase: A new enzyme in human skeletal muscle (1988), Biomed. Res., 9, 11-19.
[Itoh 1997] Itoh, C.; Watanabe, M.; Nagamatsu, A.; Soeda, S.; Kawarabayashi, T.; Shimeno, H. Two molecular species of oxytocinase (L-cystine aminopeptidase) in human placenta: purification and characterization (1997), Biol. Pharm. Bull., 20, 20-24.
[Burbach 1993] Burbach, J.P.H.; De Bree, F.M.; Terwel, D.; Tan, A.; Maskova, H.P.; Van der Kleij, A.A.M. Properties of aminopeptidase activity involved in the conversion of vasopressin by rat brain membranes [published erratum appears in Peptides 1994;15(5):933 (1993), Peptides, 14, 807-813.
[Irons 1994] Irons, D.W.; Davison, J.M.; Baylis, P.H. Evaluation of enzyme inhibitors of cystinyl aminopeptidase and application to the measurement of immunoreactive atrial natriuretic peptide in human pregnancy (1994), Clin. Chim. Acta, 231, 185-191.
[Matsumoto 2000] Matsumoto, H.; Rogi, T.; Yamashiro, K.; Kodama, S.; Tsuruoka, N.; Hattori, A.; Takio, K.; Mizutani, S.; Tsujimoto, M. Characterization of a recombinant soluble form of human placental leucine aminopeptidase/oxytocinase expressed in Chinese hamster ovary cells (2000), Eur. J. Biochem., 267, 46-52.
[Laustsen 2001] Laustsen, P.G.; Vang, S.; Kristensen, T. Mutational analysis of the active site of human insulin-regulated aminopeptidase (2001), Eur. J. Biochem., 268, 98-104.
[Banegas 2005] Banegas, I.; Prieto, I.; Alba, F.; Vives, F.; Araque, A.; Segarra, A.B.; Duran, R.; de Gasparo, M.; Ramirez, M. Angiotensinase activity is asymmetrically distributed in the amygdala, hippocampus and prefrontal cortex of the rat (2005), Behav. Brain Res., 156, 321-326.
[Mitsui 2004] Mitsui, T.; Nomura, S.; Itakura, A.; Mizutani, S. Role of aminopeptidases in the blood pressure regulation (2004), Biol. Pharm. Bull., 27, 768-771.
[Pilar Carrera 2006] Pilar Carrera, M.; Ramirez-Exposito, M.J.; Duenas, B.; Dolores Mayas, M.; Jesus Garcia, M.; de la Chica, S.; Cortes, P.; Ruiz-Sanjuan, M.; Martinez-Martos, J.M. Insulin-regulated aminopeptidase/placental leucil Aminopeptidase (IRAP/P-lAP) and angiotensin IV-forming activities are modified in serum of rats with breast cancer induced by N-methyl-nitrosourea (2006), Anticancer Res., 26, 1011-1014.
[Nomura 2005] Nomura, S.; Ito, T.; Yamamoto, E.; Sumigama, S.; Iwase, A.; Okada, M.; Shibata, K.; Ando, H.; Ino, K.; Kikkawa, F.; Mizutani, S. Gene regulation and physiological function of placental leucine aminopeptidase/oxytocinase during pregnancy (2005), Biochim. Biophys. Acta, 1751, 19-25.
[Tsujimoto 2005] Tsujimoto, M.; Hattori, A. The oxytocinase subfamily of M1 aminopeptidases (2005), Biochim. Biophys. Acta, 1751, 9-18.
[Keller 2004] Keller, S.R. Role of the insulin-regulated aminopeptidase IRAP in insulin action and diabetes (2004), Biol. Pharm. Bull., 27, 761-764.
[Albiston 2004] Albiston, A.L.; Fernando, R.; Ye, S.; Peck, G.R.; Chai, S.Y. Alzheimer's, angiotensin IV and an aminopeptidase (2004), Biol. Pharm. Bull., 27, 765-767.
[Alponti 2005] Alponti, R.F.; Zambotti-Villela, L.; Murena-Nunes, C.; Marinho, C.E.; do Amaral Olivo, R.; Silveira, P.F. Cystyl aminopeptidase activity in the plasma, viscera and brain of the snake Bothrops jararaca (2005), Comp. Biochem. Physiol. A, 141, 336-352.
[Shibata 2004a] Shibata, K.; Kikkawa, F.; Kondo, C.; Mizokami, Y.; Kajiyama, H.; Ino, K.; Nomura, S.; Mizutani, S. Placental leucine aminopeptidase (P-LAP) expression is associated with chemosensitivity in human endometrial carcinoma (2004), Gynecol. Oncol., 95, 307-313.
[Shibata 2005] Shibata, K.; Kajiyama, H.; Mizokami, Y.; Ino, K.; Nomura, S.; Mizutani, S.; Terauchi, M.; Kikkawa, F. Placental leucine aminopeptidase (P-LAP) and glucose transporter 4 (GLUT4) expression in benign, borderline, and malignant ovarian epithelia (2005), Gynecol. Oncol., 98, 11-18.
[Nomura 2004] Nomura, S.; Tsujimoto, M.; Mizutani, S. Cystinyl aminopeptidase, oxytocinase and insulin-regulated aminopeptidase (2004), Handbook of proteolytic enzymes (Barrett, A. J. , Rawlings, N. D. , Woessner, J. F. , eds. ) Academic Press, 1, 307-311.
[Fernando 2005] Fernando, R.N.; Larm, J.; Albiston, A.L.; Chai, S.Y. Distribution and cellular localization of insulin-regulated aminopeptidase in the rat central nervous system (2005), J. Comp. Neurol., 487, 372-390.
[Stragier 2004] Stragier, B.; Sarre, S.; Vanderheyden, P.; Vauquelin, G.; Fournie-Zaluski, M.C.; Ebinger, G.; Michotte, Y. Metabolism of angiotensin II is required for its in vivo effect on dopamine release in the striatum of the rat (2004), J. Neurochem., 90, 1251-1257.
[Sano 2005] Sano, M.; Itakura, A.; Ito, M.; Takeuchi, M.; Okada, M.; Kotani, T.; Mizutani, S.; Kikkawa, F. Placental leucine aminopeptidase might regulate the effects of oxytocin with resolution in endothelial cells (2005), Med. Sci. Monit., 11, BR195-199.
[Shibata 2004b] Shibata, K.; Kikkawa, F.; Suzuki, Y.; Mizokami, Y.; Kajiyama, H.; Ino, K.; Nomura, S.; Nagasaka, T.; Mizutani, S. Expression of placental leucine aminopeptidase is associated with a poor outcome in endometrial endometrioid adenocarcinoma (2004), Oncology, 66, 288-295.
[Chai 2004] Chai, S.Y.; Fernando, R.; Ye, S.; Peck, G.R.; Albiston, A.L. Insulin-regulated aminopeptidase (2004), Proteases in Biology and Disease (Hooper, N. M. ; Lendeckel, U. , eds. ) Springer, 2, 61-81.
[Nakata 2004] Nakata, M.; Nomura, S.; Ikoma, Y.; Sumigama, S.; Shido, F.; Ito, T.; Okada, M.; Kikkawa, F.; Tsujimoto, M.; Mizutani, S. Insulin stimulates placental leucine aminopeptidase/oxytocinase/insulin-regulated membrane aminopeptidase expression in BeWo choriocarcinoma cells (2004), Regul. Pept., 117, 187-193.
[Liao 2006] Liao, H.; Keller, S.R.; Castle, J.D. Insulin-regulated aminopeptidase marks an antigen-stimulated recycling compartment in mast cells (2006), Traffic, 7, 155-167.
[Banegas 2006] Banegas, I.; Barrero, F.; Duran, R.; Morales, B.; Luna, J.D.; Prieto, I.; Ramirez, M.; Alba, F.; Vives, F. Plasma aminopeptidase activities in Parkinsons disease (2006), Horm. Metab. Res., 38, 758-760.
[Zambotti-Villela 2007] Zambotti-Villela, L.; Yamasaki, S.C.; Villarroel, J.S.; Murena-Nunes, C.; Silveira, P.F. Prolyl, cystyl and pyroglutamyl peptidase activities in the hippocampus and hypothalamus of streptozotocin-induced diabetic rats (2007), Peptides, 28, 1586-1595.
[Ye 2007] Ye, S.; Chai, S.Y.; Lew, R.A.; Albiston, A.L. Insulin-regulated aminopeptidase: analysis of peptide substrate and inhibitor binding to the catalytic domain (2007), Biol. Chem., 388, 399-403.
[Shibata 2007] Shibata, K.; Kajiyama, H.; Ino, K.; Nawa, A.; Nomura, S.; Mizutani, S.; Kikkawa, F. P-LAP/IRAP-induced cell proliferation and glucose uptake in endometrial carcinoma cells via insulin receptor signaling (2007), BMC Cancer, 7, 15.
[Demaegdt 2006] Demaegdt, H.; Lenaerts, P.J.; Swales, J.; De Backer, J.P.; Laeremans, H.; Le, M.T.; Kersemans, K.; Vogel, L.K.; Michotte, Y.; Vanderheyden, P.; Vauquelin, G. Angiotensin AT4 receptor ligand interaction with cystinyl aminopeptidase and aminopeptidase N: [125I]angiotensin IV only binds to the cystinyl aminopeptidase apo-enzyme (2006), Eur. J. Pharmacol., 546, 19-27.
[de la Chica-Rodriguez 2007] de la Chica-Rodriguez, S.; Cortes-Denia, P.; Ramirez-Exposito, M.J.; Martinez-Martos, J.M. Effects of alpha1-adrenergic receptor blockade by doxazosin on renin-angiotensin system-regulating aminopeptidase and vasopressin-degrading activities in male and female rat thalamus (2007), Horm. Metab. Res., 39, 813-817.
[Fernando 2007] Fernando, R.N.; Luff, S.E.; Albiston, A.L.; Chai, S.Y. Sub-cellular localization of insulin-regulated membrane aminopeptidase, IRAP to vesicles in neurons (2007), J. Neurochem., 102, 967-976.
[Takeuchi 2006] Takeuchi, M.; Itakura, A.; Okada, M.; Mizutani, S.; Kikkawa, F. Impaired insulin-regulated membrane aminopeptidase translocation to the plasma membrane in adipocytes of Otsuka Long Evans Tokushima Fatty rats (2006), Nagoya J. Med. Sci., 68, 155-163.
[Larrinaga 2007] Larrinaga, G.; Lopez, J.I.; Casis, L.; Blanco, L.; Gil, J.; Agirregoitia, E.; Varona, A. Cystinyl aminopeptidase activity is decreased in renal cell carcinomas (2007), Regul. Pept., 144, 56-61.
[Andersson 2008] Andersson, H.; Demaegdt, H.; Vauquelin, G.; Lindeberg, G.; Karlen, A.; Hallberg, M. Ligands to the (IRAP)/AT4 receptor encompassing a 4-hydroxydiphenylmethane scaffold replacing Tyr2 (2008), Bioorg. Med. Chem., 16, 6924-6935.
[Wiser 2008] Wiser, A.; Hershko-Klement, A.; Fishman, A.; Nachasch, N.; Fejgin, M. Gestational diabetes insipidus and intrauterine fetal death of monochorionic twins (2008), J. Perinatol., 28, 712-714.
[De Bundel 2010] De Bundel, D.; Demaegdt, H.; Lahoutte, T.; Caveliers, V.; Kersemans, K.; Ceulemans, A.G.; Vauquelin, G.; Clinckers, R.; Vanderheyden, P.; Michotte, Y.; Smolders, I. Involvement of the AT1 receptor subtype in the effects of angiotensin IV and LVV-haemorphin 7 on hippocampal neurotransmitter levels and spatial working memory (2010), J. Neurochem., 112, 1223-1234.
[Mountford 2014] Mountford, S.J.; Albiston, A.L.; Charman, W.N.; Ng, L.; Holien, J.K.; Parker, M.W.; Nicolazzo, J.A.; Thompson, P.E.; Chai, S.Y. Synthesis, structure-activity relationships and brain uptake of a novel series of benzopyran inhibitors of insulin-regulated aminopeptidase (2014), J. Med. Chem., 57, 1368-1377.
[Papakyriakou 2015] Papakyriakou, A.; Zervoudi, E.; Tsoukalidou, S.; Mauvais, F.X.; Sfyroera, G.; Mastellos, D.C.; van Endert, P.; Theodorakis, E.A.; Vourloumis, D.; Stratikos, E. 3,4-diaminobenzoic acid derivatives as inhibitors of the oxytocinase subfamily of m1 aminopeptidases with immune-regulating properties (2015), J. Med. Chem., 58, 1524-1543.
[Tobin 2014] Tobin, V.A.; Arechaga, G.; Brunton, P.J.; Russell, J.A.; Leng, G.; Ludwig, M.; Douglas, A.J. Oxytocinase in the female rat hypothalamus: a novel mechanism controlling oxytocin neurones during lactation (2014), J. Neuroendocrinol., 26, 205-216.
[Abrahao 2019] Abrahao, M.V.; Dos Santos, N.F.T.; Kuwabara, W.M.T.; do Amaral, F.G.; do Carmo Buonfiglio, D.; Peres, R.; Vendrame, R.F.A.; Flavio da Silveira, P.; Cipolla-Neto, J.; Baltatu, O.C.; Afeche, S.C. Identification of insulin-regulated aminopeptidase (IRAP) in the rat pineal gland and the modulation of melatonin synthesis by angiotensin IV (2019), Brain Res., 1704, 40-46 .
[Rodrigo 2018] Rodrigo, N.; Hocking, S. Transient diabetes insipidus in a post-partum woman with pre-eclampsia associated with residual placental vasopressinase activity (2018), Endocrinol. Diabetes Metab. Case Rep., 2018, 18-0052 .
[Hanson 2019] Hanson, A.L.; Morton, C.J.; Parker, M.W.; Bessette, D.; Kenna, T.J. The genetics, structure and function of the M1 aminopeptidase oxytocinase subfamily and their therapeutic potential in immune-mediated disease (2019), Hum. Immunol., 80, 281-289 .
[Ruixadz-Sanjuan 2015] Ruixadz-Sanjuan, M.; Martinez-Martos, J.; Carrera-Gonzalez, M.; Mayas, M.; Garcia, M.; Arrazola, M.; Ramirez-Exposito, M. Normolipidic dietary fat modifies circulating renin-angiotensin system-regulating aminopeptidase activities in rat with breast cancer (2015), Integr. Cancer Ther., 14, 149-155 .
[Svensson 2015] Svensson, F.; Engen, K.; Lundbaeck, T.; Larhed, M.; Skoeld, C. Virtual screening for transition state analogue inhibitors of IRAP based on quantum mechanically derived reaction coordinates (2015), J. Chem. Inf. Model., 55, 1984-1993 .
[Mpakali 2015] Mpakali, A.; Saridakis, E.; Harlos, K.; Zhao, Y.; Papakyriakou, A.; Kokkala, P.; Georgiadis, D.; Stratikos, E. Crystal structure of insulin-regulated aminopeptidase with bound substrate analogue provides insight on antigenic epitope precursor recognition and processing (2015), J. Immunol., 195, 2842-2851 .
[Mpakali 2017] Mpakali, A.; Saridakis, E.; Harlos, K.; Zhao, Y.; Kokkala, P.; Georgiadis, D.; Giastas, P.; Papakyriakou, A.; Stratikos, E. ligand-induced conformational change of insulin-regulated aminopeptidase insights on catalytic mechanism and active site plasticity (2017), J. Med. Chem., 60, 2963-2972 .
[Alponti 2015] Alponti, R.F.; Viana, L.G.; Yamanouye, N.; Silveira, P.F. Insulin-regulated aminopeptidase in adipocyte is Cys-specific and affected by obesity (2015), J. Mol. Endocrinol., 55, 1-8 .
[Prieto 2015] Prieto, I.; Villarejo, A.B.; Segarra, A.B.; Wangensteen, R.; Banegas, I.; de Gasparo, M.; Vanderheyden, P.; Zorad, S.; Vives, F.; Ramirez-Sanchez, M. Tissue distribution of CysAP activity and its relationship to blood pressure and water balance (2015), Life Sci., 134, 73-78 .